ALG12 (Homo sapiens): relations recorded in Comparative Toxicogenomics Database

ALG12 is affected by amiodarone [PMID 19774075]; benzo[a]pyrene [PMID 27901495]; bisphenol A [PMID 29275510]; bisphenol F [PMID 31601247]; bleomycin A5 [PMID 21040473]; cadmium atom [PMID 35301059]; doxorubicin [PMID 29803840]; fulvestrant [PMID 31601247]; sodium arsenite [PMID 34032870]; sunitinib [PMID 31533062]; valproic acid [PMID 29154799].